NOC 18
Sus scrofa, Comparative Toxicogenomics Database, MeSH C093285

NOC 18 results in increased expression of protein:
- COL4A2 (PMID 21307347)

NOC 18 results in increased expression of mRNA:
- COL4A3 (PMID 21307347)

NOC 18 results in increased phosphorylation of protein:
- PTK2 (PMID 21307347)

Interactions in context:
- COL4A2 protein affects the susceptibility to NOC 18 (PMID 21307347)
- COL4A2 protein promotes the reaction [NOC 18 results in increased phosphorylation of PTK2 protein] (PMID 21307347)
- KT 5823 inhibits the reaction [NOC 18 results in increased expression of COL4A2 protein] (PMID 21307347)
- PRKG1 protein promotes the reaction [NOC 18 results in increased expression of COL4A2 protein] (PMID 21307347)
- KT 5823 inhibits the reaction [NOC 18 results in increased expression of COL4A3 mRNA] (PMID 21307347)
- PRKG1 protein promotes the reaction [NOC 18 results in increased expression of COL4A3 mRNA] (PMID 21307347)
- [ITGAV protein binds to ITGB3 protein] which results in increased susceptibility to NOC 18 (PMID 21307347)
- KT 5823 inhibits the reaction [NOC 18 results in increased expression of [ITGAV protein binds to ITGB3 protein]] (PMID 21307347)
- NOC 18 results in increased expression of [ITGAV protein binds to ITGB3 protein] (PMID 21307347)
